6-Methylpretetramide (cpd04033) in ModelSEED biochemistry

formula C20H14NO6, charge -1, mass 365.0; SMILES Cc1c2cccc(O)c2c(O)c2c([O-])c3c(O)c(C(N)=O)c(O)cc3cc12; InChIKey WBDQDVXPSGTJAV-UHFFFAOYSA-M

Synonyms: 1,3,10,11,12-pentahydroxy-6-methyltetracene-2-carboxamide; 2-carbamoyl-3,10,11,12-tetrahydroxy-6-methyltetracen-1-olate; 6-methylpretetramid(1-)

KEGG C06629; MetaCyc CPD-19273; ChEBI 132734

Formed in:
- 8 Malonyl-CoA + Malonamoyl-CoA + Activated methyl group <=> 4 H2O + 9 CoA + 8 CO2 + 6-Methylpretetramide (rxn06919)
- S-Adenosyl-L-methionine + Pretetramid <=> S-Adenosyl-homocysteine + H+ + 6-Methylpretetramide (rxn16051, EC 2.1.1.-, 2.1.1.M31)
Consumed in:
- 6-Methylpretetramide => 4-Hydroxy-6-methylpretetramide (rxn03761)
- NADPH + O2 + H+ + 6-Methylpretetramide => H2O + NADP + 4-Hydroxy-6-methylpretetramide (rxn14053, EC 1.14.-.-, 1.14.13.232)
- 2 NADPH + 2 O2 + 2 H+ + 6-Methylpretetramide => 2 H2O + 2 NADP + 4-Dedimethylamino-4-oxo-anhydrotetracycline (rxn16052, EC 1.14.-.-)